Reaction: N,N-Dimethyl-1,4-phenylenediamine + Benzyloxycarbonyl-Gln-Phe <-> NH3 + Protein N5-alkylglutamine (SABIO-RK)
MetaNetX Reaction: MNXR132977

Cavia porcellus: protein-glutamine gamma-glutamyltransferase (EC 2.3.2.13), Q7M0F8. Source: Tissue transglutaminase acylation: Proposed role of conserved active site Tyr and Trp residues revealed by molecular modeling of peptide substrate binding (PMID 15010546).
  N,N-Dimethyl-1,4-phenylenediamine + Benzyloxycarbonyl-Gln-Phe => Protein N5-alkylglutamine + NH3; tissue liver; rate law Ping Pong (modified); pH 7, 37 °C; concentration(Benzyloxycarbonyl-Gln-Phe) 0.00054 to 0.0135 M, Km(Benzyloxycarbonyl-Gln-Phe) 0.0027 ± 0.0008 M, kcat/Km(Benzyloxycarbonyl-Gln-Phe) 333.3 M^-1 s^-1, kcat 0.9 s^-1